Mtg2 (MGI:MGI:106565)
GO-CAM causal activity model. Organism: Mus musculus.

Other statements:
- Mtg2 (located in mitochondrion) [PMID 18614015]